Reaction: S-Adenosyl-L-methionine + Pyrrole-2-carboxyl-[pcp] <-> S-Adenosyl-L-homocysteine + 5-Methyl-pyrrole-2-carboxyl-[pcp] (SABIO-RK)